Dibutyl Phthalate
organism not stated, Comparative Toxicogenomics Database, MeSH D003993

Dibutyl Phthalate binds to protein:
- AR (PMID 25349334)

Interactions in context:
- Dibutyl Phthalate inhibits the reaction [Triiodothyronine results in increased activity of THRB protein] (PMID 19643168)
